Molybdopterin biosynthesis in Ralstonia nicotianae (strain ATCC BAA-1114 / GMI1000) (Ralstonia solanacearum)

Class: Cofactor biosynthesis

Member: GTP 3',8-cyclase, gene moaA (RSc1039), UniProt Q8Y0K4, EC 4.1.99.22
  GTP + AH2 + S-adenosyl-L-methionine = (8S)-3',8-cyclo-7,8-dihydroguanosine 5'-triphosphate + 5'-deoxyadenosine + L-methionine + A + H(+) [RHEA:49576]
  Cofactors: [4Fe-4S] cluster
  Evidence for the pathway: by sequence model
Member: Cyclic pyranopterin monophosphate synthase, gene moaC (RSc0560), UniProt Q8Y1X7, EC 4.6.1.17
  (8S)-3',8-cyclo-7,8-dihydroguanosine 5'-triphosphate = cyclic pyranopterin phosphate + diphosphate [RHEA:49580]
  Evidence for the pathway: by sequence model
Member: Molybdopterin synthase catalytic subunit, gene moaE (RSc1332), UniProt Q8XZR3, EC 2.8.1.12
  2 [molybdopterin-synthase sulfur-carrier protein]-C-terminal-Gly-aminoethanethioate + cyclic pyranopterin phosphate + H2O = molybdopterin + 2 [molybdopterin-synthase sulfur-carrier protein]-C-terminal Gly-Gly + 2 H(+) [RHEA:26333]
